A KEGG ortholog group

[Reactions catalysed]
  N-Acylsphingosine + H2O <=> Fatty acid + Sphingosine (R01494)
  Dihydroceramide + H2O <=> Fatty acid + Sphinganine (R06518)
  Phytoceramide + H2O <=> Fatty acid + Phytosphingosine (R06528)

[Pathways]
  Sphingolipid metabolism (map00600)
  Metabolic pathways (map01100)
  Sphingolipid signaling pathway (map04071)
  Lysosome (map04142)

[Modules]
  Sphingosine biosynthesis (M00099)

[Diseases]
  Farber lipogranulomatosis (H00138)
  Sphingolipidosis (H00423)
  Defects in the degradation of sphingomyelin (H00424)
  Spinal muscular atrophy (H00455)

[Functional classification]
  KEGG Orthology (KO) > Brite Hierarchies > Protein families: metabolism > Peptidases and inhibitors
  KEGG Orthology (KO) > Brite Hierarchies > Protein families: signaling and cellular processes > Exosome
  Enzymes > 3. Hydrolases > 3.5  Acting on carbon-nitrogen bonds, other than peptide bonds > 3.5.1  In linear amides > 3.5.1.23  ceramidase
  Peptidases and inhibitors > Cysteine peptidases > Family C89
  Exosome > Exosomal proteins > Exosomal proteins of other body fluids (saliva and urine)

Name of this ortholog: acid ceramidase
KEGG ortholog K12348
Symbol: ASAH1
EC: 3.5.1.23

[Genes in model organisms]
  Homo sapiens (human): ASAH1
  Mus musculus (house mouse): Asah1
  Caenorhabditis elegans (nematode): asah-2, asah-1
  Rattus norvegicus (rat): Asah1
  Danio rerio (zebrafish): asah1b, asah1a

[Cross-references]
  GO: 0017040

[References]
  Koch J et al. Molecular cloning and characterization of a full-length complementary DNA encoding human acid ceramidase. Identification Of the first molecular lesion causing Farber disease. J Biol Chem 271:33110-5 (1996) PMID:8955159
